Organism: Homo sapiens

Complexes listed under this subunit:
1. [this subunit] x2 [PDB; PDB:6bsl, PDB:6btq, PDB:6bto, PDB:6btp, PDB:6btn]

Subunit: BMP1